SMEK1: innate immunity interactions
Curated in InnateDB. Organism: Homo sapiens.

- SMEK1 interacts with Stat3 (physical association). pull down, epithelial cell, embryonic kidney cell line, PMID 24013128